rpgrb (ZFIN:ZDB-GENE-081015-2)
GO-CAM causal activity model. Organism: Danio rerio.

Annotated activities:
- rpgrb acts causally upstream of or within microtubule-based movement [mutant phenotype: PMID 19955120]
- rpgrb acts causally upstream of or within cilium assembly [mutant phenotype: PMID 19815619]
- rpgrb acts causally upstream of or within retina development in camera-type eye [mutant phenotype: PMID 19955120]
- rpgrb acts causally upstream of or within epithelial cilium movement involved in determination of left/right asymmetry [mutant phenotype: PMID 19815619]
- rpgrb acts causally upstream of or within retina layer formation [mutant phenotype: PMID 19955120]
- rpgrb acts causally upstream of or within retinal rod cell development [mutant phenotype: PMID 24043777]